Signaling by Galectin/LGALS9 mediated by HAVCR2/TIM-3 receptor (Human)
GO-CAM causal activity model. Organism: Homo sapiens.

Steps, upstream to downstream:
1. receptor ligand activity, enabled by LGALS9 [direct assay: PMID 16286920]
   input: HAVCR2 [PMID 16286920]
   occurs in: extracellular region [PMID 20209097]
   part of: negative regulation of T-helper 1 type immune response [PMID 16286920]
   directly positively regulates (+) step 2 (HAVCR2 transmembrane signaling receptor activity) [direct assay: PMID 16286920]

2. transmembrane signaling receptor activity, enabled by HAVCR2 [direct assay: PMID 16286920]
   occurs in: plasma membrane [PMID 30374066]
   part of: negative regulation of T-helper 1 type immune response [PMID 16286920]

Gene products: HAVCR2, LGALS9